pulcherrimin biosynthesis (MetaCyc pathway; reactions matched in BKMS-react)

- pulcherriminic acid synthase (EC 1.14.15.13) [Bacillus subtilis subsp. subtilis str. 168 cypX]: cyclo(L-leucyl-L-leucyl) + 6 reduced ferredoxin + 3 O2 = pulcherriminic acid + 6 oxidized ferredoxin + 4 H2O + 6 H+
   note: natural substrates, generic, protein
   ids: MetaCyc RXN-14312; BRENDA BR50526
- no enzyme assigned: pulcherriminate + Fe3+ = pulcherrimin
   note: natural substrates
   ids: MetaCyc RXN-14311
- cyclo(L-leucyl-L-leucyl) synthase (EC 2.3.2.22) [Bacillus subtilis subsp. subtilis str. 168 yvmC]: L-leucyl-[tRNALeu] = cyclo(L-leucyl-L-leucyl) + tRNALeu + H+
   note: natural substrates, nucleotide
   ids: MetaCyc RXN8J2-80
Gene names in square brackets are Swiss-Prot proteins with that EC number.